EC 1.3.3.6: acyl-CoA oxidase (BRENDA) (part 4 of 6)

Expression:
- increased renal isoform ACOX2 activity is associated with the onset of hypertension (up-regulated); Rattus norvegicus [Okamura 2021]
- up-regulated (high temperature and low food availability conditions induce the expression of acox-2 and/or acox-3 and lead to corresponding changes in ascaroside production); Caenorhabditis elegans [Zhang 2015]
- up-regulated (isoform ACX1 transcripts are up-regulated during flower opening); Camellia sinensis [Xin 2019]
- up-regulated (isoform Acox-1.1 is highly transcribed in the egg and diapause stages, particularly in the latter. Isoform Acox-1.2 is predominantly transcribed in the egg, L1, L2 and L3 stages collected from the environment while transcribed at low level in the diapause stage collected from the host animals. Isoform Acox-1.3 is highly transcribed in the early developmental stages); Haemonchus contortus [Shi 2021]
- up-regulated (the hydrogen peroxide-generating enzyme ACOX1 is inducible under conditions of high-fat diet or exposure to PPARalpha ligands, which results in a net increase of hydrogen peroxide in peroxisomes); Rattus norvegicus [Zeng 2017]

Localisation:
- cytosol; Homo sapiens, Saccharomyces cerevisiae, Rattus norvegicus [Oaxaca-Castillo 2007, Kempinski 2020, Okamura 2021]
- extracellular (microbodies); Phanerodontia chrysosporium [Greene 1984]
- glyoxysome; Cucumis sativus, Cucurbita sp., Arabidopsis thaliana [Kirsch 1986, Hayashi 1998, Froman 2000]
- microsome; Rattus norvegicus [Kim 2005]
- peroxisome; Rattus norvegicus, Yarrowia lipolytica, Homo sapiens, Candida tropicalis, Saccharomyces cerevisiae, Spinacia oleracea, Vigna radiata, Phanerodontia chrysosporium, Glycine max, Zea mays, Arabidopsis thaliana, Mus musculus, Trichosurus vulpecula, Phascolarctos cinereus, Rhodosporidiobolus ruineniae, Spraguea lophii, Cricetulus griseus, Danio rerio, Aspergillus nidulans [Osumi 1984, Vamecq 1987, Kawaguchi 1980, Osumi 1980, Reubsaet 1988, Inestrosa 1980, Osumi 1978, Suzuki 1989, Schepers 1990, Bronfman 1984, Coudron 1983, Ueda 1985, Skoneczny 1988, Gerhardt 1985, Greene 1984, Small 1997, Chu 1995, Agarwal 2001, Luo 2000, Nakajima 2002, Tamaoki 1997, Hooks 1996, Hooks 1999, Chu 1994, Nohammer 2000]
- peroxisome; further papers [Ngo 2003a, Ngo 2003b, Zeng 2004, Zeng 2006, Feron 2005, Findley 2005, Ito 2005, Morais 2007, Carrozzo 2008, Ceci 2007, Zolman 2007, Arent 2008, Zeng 2008, Ferdinandusse 2010, Vluggens 2010, Reiser 2010, Khan 2012, Zeng 2017, Ferdinandusse 2018, Kempinski 2020]
- peroxisome (existence of two independent, Pex5p-mediated import pathways into peroxisomes in yeast: 1. a classical peroxisomal targeting signal 1 pathway and a novel, non-PTS1 pathway for Pox1p); Saccharomyces cerevisiae [Klein 2002]
- peroxisome (fluorescent protein-tagging points to a peroxisomal location of CrACX2); Chlamydomonas reinhardtii [Kong 2017]
- vacuole (posterior); Spraguea lophii [Findley 2005]

Source tissue:
- SK32 cell; Cricetulus griseus [Ito 2005]
- always present along the barley life cycle, while a higher level of expression is typical of actively growing tissues such as germinating embryos, ovary before anthesis, developing embryos, shoots and root apexes; Hordeum vulgare [Grossi 2003]
- 3T3-L1 cell; Mus musculus [Coulter 2006]
- adipocyte; Mus musculus [Coulter 2006]
- adipose tissue; Mus musculus, Meleagris gallopavo [Nohammer 2000, Ding 2003]
- adrenal gland; Rattus norvegicus [Reubsaet 1988]
- adult; Danio rerio [Morais 2007]
- brain; Mus musculus, Homo sapiens [Nohammer 2000, Ferdinandusse 2010]
- brain (discreetly expressed, lower levels of transcript variant ACOX1-3I, the ACOX1-3I transcript variant is expressed seven times less in brain than the ACOX1-3II variant); Danio rerio [Morais 2007]
- brain (discreetly expressed, lower levels of transcript variant ACOX13II, the ACOX13II transcript variant is expressed seven times more in brain than the ACOX13I variant); Danio rerio [Morais 2007]
- brain (low content); Rattus norvegicus [Chu 1994]
- brain stem; Homo sapiens [Ferdinandusse 2010]
- C2C12 cell; Mus musculus [Ceci 2007]
- cerebellum; Homo sapiens [Ferdinandusse 2010]
- CHO-K1 cell; Cricetulus griseus [Ito 2005]
- embryo (acox1 transcripts diffusely distributed in early-stage embryonic cells); Danio rerio [Morais 2007]
- embryo (developing, germinating); Hordeum vulgare [Grossi 2003]
- fibroblast; Homo sapiens [Carrozzo 2008, Ferdinandusse 2010]
- flower; Arabidopsis thaliana [Froman 2000]
- flower (predominantly expressed in fully-opened flowers); Camellia sinensis [Xin 2019]
- fruit (real-time quantitative PCR enzyme expression analysis in fruit from the different cultivars); Prunus persica [Zhang 2017]
- heart; Rattus norvegicus [Reubsaet 1988, Chu 1994]
- hypodermis (the enzyme is predominantly expressed in the hypodermis of Haemonchus contortus, particularly in the early larval stages in the environment and the arrested fourth larval stage within host animals); Haemonchus contortus [Shi 2021]
- intestine (significant pretranslational up-regulation of acox1 expression in the anterior intestine after feeding); Oncorhynchus mykiss [Morais 2007]
- intestine (the enzyme is predominantly expressed in the intestine of Haemonchus contortus, particularly in the early larval stages in the environment and the arrested fourth larval stage within host animals); Haemonchus contortus [Shi 2021]
- intestine (widely present at later stages, high levels of transcript variant ACOX13II in the anterior intestine, significant pretranslational up-regulation of acox1 expression in the anterior intestine after feeding); Danio rerio [Morais 2007]
- intestine (widely present at later stages, high levels of transcript variants ACOX1-3I in the anterior intestine, significant pretranslational up-regulation of acox1 expression in the anterior intestine after feeding); Danio rerio [Morais 2007]
- kidney; Rattus norvegicus, Mus musculus, Homo sapiens [Reubsaet 1988, Nwosu 1986, Chu 1994, Nohammer 2000, Ferdinandusse 2018, Okamura 2021]
- larva; Danio rerio, Haemonchus contortus [Morais 2007, Shi 2021]
- leaf; Arabidopsis thaliana, Oryza sativa [Froman 2000, Kim 2007]
- liver; Rattus norvegicus, Homo sapiens, Mus musculus, Trichosurus vulpecula, Phascolarctos cinereus, Meleagris gallopavo, Oncorhynchus mykiss, Pimephales promelas, Semotilus atromaculatus, Notropis hudsonius, Catostomus commersonii [Osumi 1984, Hovik 1989, Kawaguchi 1980, Osumi 1980, Reubsaet 1988, Inestrosa 1980, Osumi 1978, Suzuki 1989, Schepers 1990, Bronfman 1984, Chu 1995, Nakajima 2002, Tamaoki 1997, Chu 1994, Nohammer 2000, Ngo 2003a, Ngo 2003b, Ding 2003, Oakes 2005, Tokuoka 2006, Kim 2005, Oaxaca-Castillo 2007, Zeng 2007, Vluggens 2010, Zeng 2017]
- liver (highest expression); Homo sapiens [Ferdinandusse 2018]
- liver (widely present at later stages, high levels of transcript variant ACOX1-3I); Danio rerio [Morais 2007]
- liver (widely present at later stages, high levels of transcript variant ACOX13II); Danio rerio [Morais 2007]
- lung (low content); Mus musculus [Nohammer 2000]
- mesocarp (isozyme PpACX1 is the most abundant PpACX protein in fully ripe mesocarp of cultivar Hu Jing Mi Lu); Prunus persica [Zhang 2017]
- mycelium; Phanerodontia chrysosporium [Greene 1984]
- myoblast; Mus musculus [Ceci 2007]
- ovary (before anthesis); Hordeum vulgare [Grossi 2003]
- pancreas; Homo sapiens [Ferdinandusse 2018]
- renal cortex; Rattus norvegicus [Okamura 2021]
- renal medulla; Rattus norvegicus [Okamura 2021]
- root; Oryza sativa, Arabidopsis thaliana [Kim 2007, Adham 2005, Zolman 2007]
- root (apexes); Hordeum vulgare [Grossi 2003]
- seed; Cucurbita sp. [Hayashi 1998]
- seed (ACX1 barely detectable); Oryza sativa [Kim 2007]
- seed (ACX3 expression less prominent compared to ACX2); Oryza sativa [Kim 2007]
- seed (predominant expression of ACX2); Oryza sativa [Kim 2007]
- seedling; Zea mays, Arabidopsis thaliana [Hooks 1996, Adham 2005, Pinfield-Wells 2005]
- seedling (all parts); Arabidopsis thaliana [Hooks 1999]
- seedling (cotyledon); Cucumis sativus, Glycine max, Brassica napus, Arabidopsis thaliana [Kirsch 1986, Agarwal 2001, Froman 2000]
- shoot; Hordeum vulgare [Grossi 2003]
- skeletal muscle; Rattus norvegicus, Meleagris gallopavo [Reubsaet 1988, Ding 2003]
- skeletal muscle (low content); Rattus norvegicus, Mus musculus [Chu 1994, Nohammer 2000]
- skin; Homo sapiens [Ferdinandusse 2010]
- spore; Spraguea lophii [Findley 2005]
- stem; Oryza sativa [Kim 2007]

Variants:
- ACOX1-/- mice show twofold increased expression of isozyme ACOX1a compared to wild-type mice, ACOX1b-/- and ACOX1a-/- phenotypes, overview. Expression of human ACOX1b isoform in a mouse ACOX1b mutant can reverse the hepatic null phenotype, but with only weak reversal of the hepatic steatosis phenotype in the mice, overview. Expression of human isozyme ACOX1a has only poor effects; Mus musculus [Vluggens 2010]
- OAF1-gene disrupted construct with reduced number of peroxisomes, no longer inducible by oleate; Saccharomyces cerevisiae [Small 1997]
- acx1-1 mutant, acx1-1 acx2-1 double mutant, lipid catabolism during germination and early post-germinative growth is unaltered in the acx1-1 mutant, seedlings of the double mutant acx1-1 acx2-1 are unable to catabolize seed storage lipid, accumulate long-chain acyl-CoAs, and are unable to establish photosynthetic competency in the absence of an exogenous carbon supply, germination frequency of the double mutant acx1-1 acx2-1 is significantly reduced compared with wild-type seeds, is improved by dormancy-breaking treatments, the acx1-1 and acx1-2 acx2-1 double mutants exhibit a sucrose-independent germination phenotype, wound-induced increase in jasmonic acid is only compromised in the acx1-1 mutant; Arabidopsis thaliana [Pinfield-Wells 2005]
- acx2-1 mutant, acx1-1 acx2-1 double mutant, lipid catabolism during germination and early post-germinative growth is slightly delayed in the acx2-1 mutant, with 3-day-old acx2-1 seedlings accumulating long-chain acyl-CoAs, seedlings of the double mutant acx1-1 acx2-1 are unable to catabolize seed storage lipid, accumulate long-chain acyl-CoAs, and are unable to establish photosynthetic competency in the absence of an exogenous carbon supply, germination frequency of the double mutant acx1-1 acx2-1 is significantly reduced compared with wild-type seeds, is improved by dormancy-breaking treatments, the acx2-1 and acx1-2 acx2-1 double mutants exhibit a sucrose-independent germination phenotype; Arabidopsis thaliana [Pinfield-Wells 2005]
- generation of higher-order acx mutants, the acx3acx4Col and acx1acx3acx4Col mutants are viable, enzyme activity in these mutants is significantly reduced on a range of substrates compared to the wild-type; Arabidopsis thaliana [Khan 2012]
- mutants defective in ACX1, ACX3, or ACX4 have reduced fatty acyl-CoA oxidase activity, acx1 acx2 double mutants display enhanced indole-3-butyric acid resistance and are sucrose dependent during seedling development, acx1 acx3 and acx1 acx5 double mutants display enhanced indole-3-butyric acid resistance but remain sucrose independent; Arabidopsis thaliana [Adham 2005]
- screening of a Chlamydomonas reinhardtii insertional mutant library identifies a strain strongly impaired in oil remobilization and defective in Cre05.g232002 (CrACX2), Nb7D4 is disrupted in gene Cre05.g232002. The mutant strain is defective in beta-oxidation of fatty acids and cannot grow on oleic acid. Turnover of fatty acids during diurnal growth is compromised in cracx2 mutant cells. Cellular oil content is increased by 20% in cracx2 mutants during N starvation. Phenotype, overview; Chlamydomonas reinhardtii [Kong 2017]
- the ibr3-1 acx3-4 double mutant shows greatly enhanced indole-3-butyric acid resistance; Arabidopsis thaliana [Zolman 2007]
- C159T (60% activity compared to the wild type enzyme and shows increased sensitivity to N-ethylmaleimide); Paenarthrobacter ureafaciens [Bakke 2007]
- C159T (exhibits 60% activity of the wild-type enzyme, looses more than half of the activity after incubation with N-ethylmaleimide); Paenarthrobacter ureafaciens [Bakke 2007]
- C159T/C420S (activity less than one tenth of that of the wild type); Paenarthrobacter ureafaciens [Bakke 2007]
- C159T/C420S/C424V (shows no activity at all); Paenarthrobacter ureafaciens [Bakke 2007]
- C159T/C424V (activity less than one tenth of that of the wild type); Paenarthrobacter ureafaciens [Bakke 2007]
- C420S (41% activity compared to the wild type enzyme and shows increased sensitivity to N-ethylmaleimide); Paenarthrobacter ureafaciens [Bakke 2007]
- C420S (exhibits 41% activity of the wild-type enzyme, retains about 90% of the activity after incubation with N-ethylmaleimide); Paenarthrobacter ureafaciens [Bakke 2007]
- C420S/424V (activity less than one tenth of that of the wild type); Paenarthrobacter ureafaciens [Bakke 2007]
- C424V (98% activity compared to the wild type enzyme and shows increased sensitivity to N-ethylmaleimide); Paenarthrobacter ureafaciens [Bakke 2007]
- C424V (looses more than half of the activity after incubation with N-Ethylmaleimide); Paenarthrobacter ureafaciens [Bakke 2007]
- E421A (does not show any isomerase activity); Rattus norvegicus [Zeng 2006]
- E421A (inactive mutant enzyme); Rattus norvegicus [Zeng 2004]
- E421D (Km-value for octanoyl-CoA is 1.23fold higher than the wild-type value. The turnover number for octanoyl-CoA is 1.6fold lower than activity of the wild-type enzyme); Rattus norvegicus [Zeng 2004]
- E421D (isomerase activity is decreased for all tested cis- and trans-substrates compared with that of wild-type enzyme); Rattus norvegicus [Zeng 2006]
- E421G (inactive mutant enzyme); Rattus norvegicus [Zeng 2004]
- E421Q (does not show any isomerase activity); Rattus norvegicus [Zeng 2006]
- E421Q (inactive mutant enzyme); Rattus norvegicus [Zeng 2004]
- G231V (the mutation in combination with skipping of exon 13 leads to peroxisomal acyl-CoA oxidase deficiency); Homo sapiens [Carrozzo 2008]
- G432R (conversion of Aox from component A to components B and C is completely prevented at both 30°C and 37°C); Cricetulus griseus [Ito 2005]
- R210H (naturally occuring apparent homozygous missense mutation c.629G/A of SCOX in a peroxisomal acyl-coenzyme A oxidase deficiency patient); Homo sapiens [Ferdinandusse 2010]
- T138I (compromised in wound-response signaling owing to a deficiency in jasmonic acid synthesis, FAD is not bound in the mutant protein); Solanum lycopersicum [Powers 2006]
- Y232F (the mutant shows reduced activity compared to the wild type enzyme); Rattus norvegicus [Deng 2018]
- Y232G (the mutant shows reduced activity compared to the wild type enzyme); Rattus norvegicus [Deng 2018]
- Y232S (the mutant shows reduced activity compared to the wild type enzyme); Rattus norvegicus [Deng 2018]
- Y401F (the mutant shows reduced activity compared to the wild type enzyme); Rattus norvegicus [Deng 2018]
- Y401G (the inactive mutant shows no FAD binding); Rattus norvegicus [Deng 2018]
- Y401S (the inactive mutant shows no FAD binding); Rattus norvegicus [Deng 2018]

Subunits:
- ? * 15000, isoform SCOX, labile multimeric structure, SDS-PAGE; Zea mays [Hooks 1996]
- ? * 51000 + ? * 21000, recombinant enzyme, SDS-PAGE; Homo sapiens [Chu 1995]
- ? * 52000 + ? * 22500, liver, SDS-PAGE, inducible fatty acyl-CoA oxidase; Rattus norvegicus [Schepers 1990]
- ? * 73000, SDS-PAGE and sequence determination; Cucurbita sp. [Hayashi 1998]
- x * 51000, SDS-PAGE; Homo sapiens [Ferdinandusse 2018]
- x * 66200, SDS-PAGE; Rattus norvegicus [Deng 2018]
- x * 72000, SDS-PAGE; Homo sapiens [Ferdinandusse 2010]
- x * 74210, calculated from amino acid sequence; Camellia sinensis [Xin 2019]
- x * 76000, SDS-PAGE; Chlamydomonas reinhardtii [Kong 2017]
- x * 76500, SDS-PAGE; Paenarthrobacter ureafaciens [Bakke 2007]
- x * 94440, recombinant enzyme including the pET32a vector encoding a 20.10 kDa protein, MALDITOF/TOF secondary mass spectrometry, x * 74340, sequence calculation and SDS-PAGE; Prunus persica [Zhang 2017]
- dimer; Rattus norvegicus [Nakajima 2002]
- dimer (2 * 50000, SDS-PAGE); Glutamicibacter nicotianae [Sztajer 1993]
- dimer (2 * 71000, liver, SDS-PAGE, noninducible fatty acyl-CoA oxidase); Rattus norvegicus [Schepers 1990]
- dimer (2 * 72000, SDS-PAGE); Cucumis sativus [Kirsch 1986]
- dimer (2 * 74300, AtACX1 and AtACX2, sequence determination); Arabidopsis thaliana [Hooks 1999]
- hexamer (6 * 69000, liver, SDS-PAGE, noninducible trihydroxyprostanoyl-CoA oxidase); Rattus norvegicus [Schepers 1990]
- homodimer (2 * 75000); Arabidopsis thaliana [Arent 2008]
- homodimer (2 * 75000, SDS-PAGE); Paenarthrobacter ureafaciens [Bakke 2007]
- homodimer (2 * 95000, gel filtration); Paenarthrobacter ureafaciens [Bakke 2007]
- homodimer (x-ray crystallography); Yarrowia lipolytica [Kim 2018a]
- homotetramer (4 * 47000, ACX4); Arabidopsis thaliana [Arent 2008]
- monomer (1 * 62000, isoform MCOX, SDS-PAGE); Zea mays [Hooks 1996]
- octamer (8 * 72100, SDS-PAGE); Candida tropicalis [Coudron 1983]
- octamer (8 * 75000, SDS-PAGE); Candida tropicalis [Shimizu 1979, Jiang 1983]
- tetramer (2 * 45000 + 2 * 22000, SDS-PAGE); Rattus norvegicus [Inestrosa 1980]
- tetramer (crystallographic studies); Arabidopsis thaliana [Mackenzie 2006]

References:
[Osumi 1984] Osumi, T.; Ozasa, H.; Hashimoto, T. Molecular cloning of cDNA for rat acyl-CoA oxidase (1984), J. Biol. Chem., 259, 2031-2034.
[Hovik 1989] Hovik, R.; Osmundsen, H. A kinetic investigation of the acyl-CoA oxidase reaction with the use of a novel spectrophotometric assay. Inhibition by acetyl-CoA, CoA and FMN (1989), Biochem. J., 263, 297-299.
[Vamecq 1987] Vamecq, J.; Schepers, L.; Parmentier, G.; Mannaerts, G.P. Inhibition of peroxisomal fatty acyl-CoA oxidase by antimycin A (1987), Biochem. J., 248, 603-607.
[Kawaguchi 1980] Kawaguchi, A.; Tsubotani, S.; Seyama, Y.; Yamakawa, T.; Osumi, T.; Hashimoto, T.; Kikuchi, T.; Ando, M.; Okuda, S. Stereochemistry of dehydrogenation catalyzed by Acyl-CoA oxidase (1980), J. Biochem., 88, 1481-1486.
[Osumi 1980] Osumi, T.; Hashimoto, T.; Ui, N. Purification and properties of acyl-CoA oxidase from rat liver (1980), J. Biochem., 87, 1735-1746.
[Reubsaet 1988] Reubsaet, F.A.G.; Veerkamp, J.H.; Bukkens, S.G.F.; Trijbels, J.M.F.; Monnens, L.A.H. Acyl-CoA oxidase activity and peroxisomal fatty acid oxidation in rat tissues (1988), Biochim. Biophys. Acta, 958, 434-442.
[Inestrosa 1980] Inestrosa, N.C.; Bronfman, M.; Leighton, F. Purification of the peroxisomal fatty acyl-CoA oxidase from rat liver (1980), Biochem. Biophys. Res. Commun., 95, 7-12.
[Osumi 1978] Osumi, T.; Hashimoto, T. Acyl-CoA oxidase of rat liver: a new enzyme for fatty acid oxidation (1978), Biochem. Biophys. Res. Commun., 83, 479-485.
[Suzuki 1989] Suzuki, H.; Yamada, J.; Watanabe, T.; Suga, T. Compartmentation of dicarboxylic acid beta-oxidation in rat liver: importance of peroxisomes in the metabolism of dicarboxylic acids (1989), Biochim. Biophys. Acta, 990, 25-30.
[Schepers 1990] Schepers, L.; Van Veldhoven, P.P.; Casteels, M.; Eyssen, H.J.; Mannaerts, G.P. Presence of three acyl-CoA oxidases in rat liver peroxisomes. An inducible fatty acyl-CoA oxidase, a noninducible fatty acyl-CoA oxidase, and a noninducible trihydroxycoprostanoyl-CoA oxidase (1990), J. Biol. Chem., 265, 5242-5246.
[Bronfman 1984] Bronfman, M.; Inestrosa, N.C.; Nervi, F.O.; Leighton, F. Acyl-CoA synthetase and the peroxisomal enzymes of beta-oxidation in human liver. Quantitative analysis of their subcellular localization (1984), Biochem. J., 224, 709-720.
[Shimizu 1979] Shimizu, S.; Yasui, K.; Tani, Y.; Yamada, H. Acyl-CoA oxidase from Candida tropicalis (1979), Biochem. Biophys. Res. Commun., 91, 108-113.
[Jiang 1983] Jiang, Z.; Thorpe, C. Acyl-CoA oxidase from Candida tropicalis (1983), Biochemistry, 22, 3752-3758.
[Coudron 1983] Coudron, P.E.; Frerman, F.E.; Schowalter, D.B. Chemical and catalytic properties of the peroxisomal acyl-coenzyme A oxidase from Candida tropicalis (1983), Arch. Biochem. Biophys., 226, 324-336.
[Ueda 1985] Ueda, M.; Yamanoi, K.; Morikawa, T.; Okada, H.; Tanaka, A. Peroxisomal localization of enzymes related to fatty acid beta-oxidation in an n-alkane-grown yeast, Candida tropicalis (1985), Agric. Biol. Chem., 49, 1821-1828.
[Skoneczny 1988] Skoneczny, M.; Chelstowska, A.; Rytka, J. Study of the coinduction by fatty acids of catalase A and acyl-CoA oxidase in standard and mutant Saccharomyces cerevisiae strains (1988), Eur. J. Biochem., 174, 297-302.
[Nwosu 1986] Nwosu, V.U.; Mackness, M.I.; Burdett, K.; Connock, M.J. Mouse kidney peroxisomal fatty acyl-CoA oxidase chain length specificity (1986), Biochem. Soc. Trans., 14, 128.
[Gerhardt 1985] Gerhardt, B. Substrate specificity of peroxisomal acyl-CoA oxidase (1985), Phytochemistry, 24, 251-252.
[Greene 1984] Greene, R.V.; Gould, J.M. Fatty acyl-coenzyme A oxidase activity and H2O2 production in Phanerochaete chrysosporium mycelia (1984), Biochem. Biophys. Res. Commun., 118, 437-443.
[Kirsch 1986] Kirsch, T.; Löffler, H.G.; Kindl, H. Plant acyl-CoA oxidase. Purification, characterization, and monomeric apoprotein (1986), J. Biol. Chem., 261, 8570-8575.
[Sztajer 1993] Sztajer, H.; Wagner, G.; Schmid, R.D. Bacterial short-chain acyl-CoA oxidase: production, purification and characterization (1993), Appl. Microbiol. Biotechnol., 39, 708-713.
[Small 1997] Small, G.M.; Karpichev, I.V.; Luo, Y. Regulation of peroxisomal fatty acyl-CoA oxidase in the yeast Saccharomyces cerevisiae (1997), Adv. Exp. Med. Biol., 422, 157-166.
[Hayashi 1998] Hayashi, H.; De Bellis, L.; Yamaguchi, K.; Kato, A.; Hayashi, M.; Nishimura, M. Molecular characterization of a glyoxysomal long chain acyl-CoA oxidase that is synthesized as a precursor of higher molecular mass in pumpkin (1998), J. Biol. Chem., 273, 8301-8307.
[Chu 1995] Chu, R.; Varanasi, U.; Chu, S.; Lin, Y.; Usuda, N.; Rao, M.S.; Reddy, J.K. Overexpression and characterization of the human peroxisomal acyl-CoA oxidase in insect cells (1995), J. Biol. Chem., 270, 4908-4915.
[Agarwal 2001] Agarwal, A.K.; Qi, Y.; Bhat, D.G.; Woerner, B.M.; Brown, S.M. Gene isolation and characterization of two acyl CoA oxidases from soybean with broad substrate specificities and enhanced expression in the growing seedling axis (2001), Plant Mol. Biol., 47, 519-531.
[Froman 2000] Froman, B.E.; Edwards, P.C.; Bursch, A.G.; Dehesh, K. ACX3, a novel medium-chain acyl-coenzyme A oxidase from Arabidopsis (2000), Plant Physiol., 123, 733-741.
[Luo 2000] Luo, Y.S.; Wang, H.J.; Gopalan, K.V.; Srivastava, D.K.; Nicaud, J.M.; Chardot, T. Purification and characterization of the recombinant form of acyl CoA oxidase 3 from the yeast Yarrowia lipolytica (2000), Arch. Biochem. Biophys., 384, 1-8.
[Nakajima 2002] Nakajima, Y.; Miyahara, I.; Hirotsu, K.; Nishina, Y.; Shiga, K.; Setoyama, C.; Tamaoki, H.; Miura, R. Three-dimensional structure of the flavoenzyme acyl-CoA oxidase-II from rat liver, the peroxisomal counterpart of mitochondrial acyl-CoA dehydrogenase (2002), J. Biochem., 131, 365-374.
[Tamaoki 1997] Tamaoki, H.; Setoyama, C.; Miura, R.; Hazekawa, I.; Nishina, Y.; Shiga, K. Spectroscopic studies of rat liver acyl-CoA oxidase with reference to recognition and activation of substrate (1997), J. Biochem., 121, 1139-1146.
[Hooks 1996] Hooks, M.A.; Bode, K.; Couee, I. Higher-plant medium- and short-chain acyl-CoA oxidases: identification, purification and characterization of two novel enzymes of eukaryotic peroxisomal.beta-oxidation (1996), Biochem. J., 320, 607-614.
[Hooks 1999] Hooks, M.A.; Kellas, F.; Graham, I.A. Long-chain acyl-CoA oxidases of Arabidopsis (1999), Plant J., 20, 1-13.
[Chu 1994] Chu, C.; Mao, L.F.; Schulz, H. Estimation of peroxisomal.beta-oxidation in rat heart by a direct assay of acyl-CoA oxidase (1994), Biochem. J., 302, 23-29.
[Nohammer 2000] Nohammer, C.; El-Shabrawi, Y.; Schauer, S.; Hiden, M.; Berger, J.; Forss-Petter, S.; Winter, E.; Eferl, R.; Zechner, R.; Hoefler, G. cDNA cloning and analysis of tissue-specific expression of mouse peroxisomal straight-chain acyl-CoA oxidase (2000), Eur. J. Biochem., 267, 1254-1260.
[Ngo 2003a] Ngo, S.N.; McKinnon, R.A.; Stupans, I. The effects of Eucalyptus terpenes on hepatic cytochrome P450 CYP4A, peroxisomal acyl CoA oxidase (AOX) and peroxisome proliferator activated receptor alpha (PPARalpha) in the common brush tail possum (Trichosurus vulpecula) (2003), Comp. Biochem. Physiol. C, 136, 165-173.
[Ngo 2003b] Ngo, S.N.; McKinnon, R.A.; Stupans, I. Identification and cloning of two forms of liver peroxisomal fatty acyl CoA oxidase from the koala (Phascolarctos cinereus) (2003), Gene, 309, 91-99.
[Klein 2002] Klein, A.T.; van den Berg, M.; Bottger, G.; Tabak, H.F.; Distel, B. Saccharomyces cerevisiae acyl-CoA oxidase follows a novel, non-PTS1, import pathway into peroxisomes that is dependent on Pex5p (2002), J. Biol. Chem., 277, 25011-25019.
[Grossi 2003] Grossi, M.; Giuntini, P.; Mazzucotelli, E.; Crosatti, C.; Pisteli, L.; De Bellis, L.; Alpi, A.; Stanca, A.M.; Cattivelli, L. Cloning and characterization of barley long chain acyl-CoA oxidase and its possible regulation by glucose (2003), Physiol. Plant., 117, 22-32.
[Ding 2003] Ding, S.T.; Li, Y.C.; Nestor, K.E.; Velleman, S.G.; Mersmann, H.J. Expression of turkey transcription factors and acyl-coenzyme oxidase in different tissues and genetic populations (2003), Poult. Sci., 82, 17-24.
[Zeng 2004] Zeng, J.; Li, D. Expression and purification of his-tagged rat peroxisomal acyl-CoA oxidase I wild-type and E421 mutant proteins (2004), Protein Expr. Purif., 38, 153-160.
[Powers 2006] Powers, R.A.; Rife, C.L.; Schilmiller, A.L.; Howe, G.A.; Garavito, R.M. Structure determination and analysis of acyl-CoA oxidase (ACX1) from tomato (2006), Acta Crystallogr. Sect. D, D62, 683-686.
[Coulter 2006] Coulter, A.A.; Stephens, J.M. STAT5 activators modulate acyl CoA oxidase (AOX) expression in adipocytes and STAT5A binds to the AOX promoter in vitro (2006), Biochem. Biophys. Res. Commun., 344, 1342-1345.
[Zeng 2006] Zeng, J.; Deng, G.; Li, D. Intrinsic enoyl-CoA isomerase activity of rat acyl-CoA oxidase I (2006), Biochim. Biophys. Acta, 1760, 78-85.
[Bakke 2007] Bakke, M.; Setoyama, C.; Miura, R.; Kajiyama, N. N-Ethylmaleimide-resistant acyl-coenzyme A oxidase from Arthrobacter ureafaciens NBRC 12140: Molecular cloning, gene expression and characterization of the recombinant enzyme (2007), Biochim. Biophys. Acta, 1774, 65-71.
[Oakes 2005] Oakes, K.D.; Sibley, P.K.; Martin, J.W.; MacLean, D.D.; Solomon, K.R.; Mabury, S.A.; Van Der Kraak, G.J. Short-term exposures of fish to perfluorooctane sulfonate: acute effects on fatty acyl-coa oxidase activity, oxidative stress, and circulating sex steroids (2005), Environ. Toxicol. Chem., 24, 1172-1181.
[Feron 2005] Feron, G.; Blin-Perrin, C.; Krasniewski, I.; Mauvais, G.; Lherminier, J. Metabolism of fatty acid in yeast: characterisation of beta-oxidation and ultrastructural changes in the genus Sporidiobolus sp. cultivated on ricinoleic acid methyl ester (2005), FEMS Microbiol. Lett., 250, 63-69.
[Findley 2005] Findley, A.M.; Weidner, E.H.; Carman, K.R.; Xu, Z.; Godbar, J.S. Role of the posterior vacuole in Spraguea lophii (Microsporidia) spore hatching (2005), Folia Parasitol., 52, 111-117.
[Ito 2005] Ito, R.; Morita, M.; Takahashi, N.; Shimozawa, N.; Usuda, N.; Imanaka, T.; Ito, M. Identification of Pex5pM, and retarded maturation of 3-ketoacyl-CoA thiolase and acyl-CoA Oxidase in CHO cells expressing mutant Pex5p isoforms (2005), J. Biochem., 138, 781-790.
[Tokuoka 2006] Tokuoka, K.; Nakajima, Y.; Hirotsu, K.; Miyahara, I.; Nishina, Y.; Shiga, K.; Tamaoki, H.; Setoyama, C.; Tojo, H.; Miura, R. Three-dimensional structure of rat-liver acyl-CoA oxidase in complex with a fatty acid: insights into substrate-recognition and reactivity toward molecular oxygen (2006), J. Biochem., 139, 789-795.
[Mackenzie 2006] Mackenzie, J.; Pedersen, L.; Arent, S.; Henriksen, A. Controlling electron transfer in acyl-CoA oxidases and dehydrogenases (2006), J. Biol. Chem., 281, 31012-31020.
[Kim 2007] Kim, M.C.; Kim, T.H.; Park, J.H.; Moon, B.Y.; Lee, C.H.; Cho, S.H. Expression of rice acyl-CoA oxidase isoenzymes in response to wounding (2007), J. Plant Physiol., 164, 665-668.
[Kim 2005] Kim, H.K.; Choi, H. Stimulation of acyl-CoA oxidase by alpha-linolenic acid-rich perilla oil lowers plasma triacylglycerol level in rats (2005), Life Sci., 77, 1293-1306.
[Morais 2007] Morais, S.; Knoll-Gellida, A.; Andre, M.; Barthe, C.; Babin, P.J. Conserved expression of alternative splicing variants of peroxisomal acyl-CoA oxidase 1 in vertebrates and developmental and nutritional regulation in fish (2007), Physiol. Genomics, 28, 239-252.
[Adham 2005] Adham, A.R.; Zolman, B.K.; Millius, A.; Bartel, B. Mutations in Arabidopsis acyl-CoA oxidase genes reveal distinct and overlapping roles in beta-oxidation (2005), Plant J., 41, 859-874.
[Pinfield-Wells 2005] Pinfield-Wells, H.; Rylott, E.L.; Gilday, A.D.; Graham, S.; Job, K.; Larson, T.R.; Graham, I.A. Sucrose rescues seedling establishment but not germination of Arabidopsis mutants disrupted in peroxisomal fatty acid catabolism (2005), Plant J., 43, 861-872.
[Carrozzo 2008] Carrozzo, R.; Bellini, C.; Lucioli, S.; Deodato, F.; Cassandrini, D.; Cassanello, M.; Caruso, U.; Rizzo, C.; Rizza, T.; Napolitano, M.L.; Wanders, R.J.; Jakobs, C.; Bruno, C.; Santorelli, F.M.; Dionisi-Vici, C.; Bonioli, E. Peroxisomal acyl-CoA-oxidase deficiency: two new cases (2008), Am. J. Med. Genet. A, 146A, 1676-1681.
[Oaxaca-Castillo 2007] Oaxaca-Castillo, D.; Andreoletti, P.; Vluggens, A.; Yu, S.; van Veldhoven, P.P.; Reddy, J.K.; Cherkaoui-Malki, M. Biochemical characterization of two functional human liver acyl-CoA oxidase isoforms 1a and 1b encoded by a single gene (2007), Biochem. Biophys. Res. Commun., 360, 314-319.
[Zeng 2007] Zeng, J.; Liu, Y.; Wu, L.; Li, D. Mutation of Tyr375 to Lys375 allows medium-chain acyl-CoA dehydrogenase to acquire acyl-CoA oxidase activity (2007), Biochim. Biophys. Acta, 1774, 1628-1634.
[Ceci 2007] Ceci, R.; Sabatini, S.; Duranti, G.; Savini, I.; Avigliano, L.; Rossi, A. Acute, but not chronic, leptin treatment induces acyl-CoA oxidase in C2C12 myotubes (2007), Eur. J. Nutr., 46, 364-368.
[Zolman 2007] Zolman, B.K.; Nyberg, M.; Bartel, B. IBR3, a novel peroxisomal acyl-CoA dehydrogenase-like protein required for indole-3-butyric acid response (2007), Plant Mol. Biol., 64, 59-72.
[Arent 2008] Arent, S.; Pye, V.E.; Henriksen, A. Structure and function of plant acyl-CoA oxidases (2008), Plant Physiol. Biochem., 46, 292-301.
[Zeng 2008] Zeng, J.; Wu, L.; Zhang, X.; Liu, Y.; Deng, G.; Li, D. Oct-2-en-4-ynoyl-CoA as a specific inhibitor of acyl-CoA oxidase (2008), Org. Lett., 10, 4287-4290.
[Ferdinandusse 2010] Ferdinandusse, S.; Barker, S.; Lachlan, K.; Duran, M.; Waterham, H.; Wanders, R.; Hammans, S. Adult peroxisomal acyl-coenzyme A oxidase deficiency with cerebellar and brainstem atrophy (2010), J. Neurol. Neurosurg. Psychiatry, 81, 310-312.
[Vluggens 2010] Vluggens, A.; Andreoletti, P.; Viswakarma, N.; Jia, Y.; Matsumoto, K.; Kulik, W.; Khan, M.; Huang, J.; Guo, D.; Yu, S.; Sarkar, J.; Singh, I.; Rao, M.S.; Wanders, R.J.; Reddy, J.K.; Cherkaoui-Malki, M. Reversal of mouse acyl-CoA oxidase 1 (ACOX1) null phenotype by human ACOX1b isoform [corrected] (2010), Lab. Invest., 90, 696-708.
[Reiser 2010] Reiser, K.; Davis, M.A.; Hynes, M.J. AoxA is a major peroxisomal long chain fatty acyl-CoA oxidase required for beta-oxidation in A. nidulans (2010), Curr. Genet., 56, 139-150.
[Khan 2012] Khan, B.R.; Adham, A.R.; Zolman, B.K. Peroxisomal Acyl-CoA oxidase 4 activity differs between Arabidopsis accessions (2012), Plant Mol. Biol., 78, 45-58.
[Zeng 2017] Zeng, J.; Deng, S.; Wang, Y.; Li, P.; Tang, L.; Pang, Y. Specific inhibition of acyl-CoA oxidase-1 by an acetylenic acid improves hepatic lipid and reactive oxygen species (ROS) metabolism in rats fed a high fat diet (2017), J. Biol. Chem., 292, 3800-3809 .
[Zhang 2017] Zhang, L.; Li, H.; Gao, L.; Qi, Y.; Fu, W.; Li, X.; Zhou, X.; Gao, Q.; Gao, Z.; Jia, H. Acyl-CoA oxidase 1 is involved in gamma-decalactone release from peach (Prunus persica) fruit (2017), Plant Cell Rep., 36, 829-842 .
[Kong 2017] Kong, F.; Liang, Y.; Legeret, B.; Beyly-Adriano, A.; Blangy, S.; Haslam, R.P.; Napier, J.A.; Beisson, F.; Peltier, G.; Li-Beisson, Y. Chlamydomonas carries out fatty acid beta-oxidation in ancestral peroxisomes using a bona fide acyl-CoA oxidase (2017), Plant J., 90, 358-371 .
[Zhang 2015] Zhang, X.; Feng, L.; Chinta, S.; Singh, P.; Wang, Y.; Nunnery, J.K.; Butcher, R.A. Acyl-CoA oxidase complexes control the chemical message produced by Caenorhabditis elegans (2015), Proc. Natl. Acad. Sci. USA, 112, 3955-3960 .
[Deng 2018] Deng, S.; Li, P.; Wang, Y.; Zeng, J. tyrosine residues 232 and 401 play a critical role in the binding of the cofactor FAD of acyl-CoA oxidase (2018), Appl. Biochem. Biotechnol., 185, 875-883 .
[Kim 2018a] Kim, S.; Kim, K.J. Structural insight into the substrate specificity of acyl-CoA oxidase1 from Yarrowia lipolytica for short-chain dicarboxylyl-CoAs (2018), Biochem. Biophys. Res. Commun., 495, 1628-1634 .
[Ferdinandusse 2018] Ferdinandusse, S.; Denis, S.; van Roermund, C.W.T.; Preece, M.A.; Koster, J.; Ebberink, M.S.; Waterham, H.R.; Wanders, R.J.A. A novel case of ACOX2 deficiency leads to recognition of a third human peroxisomal acyl-CoA oxidase (2018), Biochim. Biophys. Acta Mol. Basis Dis., 1864, 952-958 .
[Kempinski 2020] Kempinski, B.; Chelstowska, A.; Poznanski, J.; Krol, K.; Rymer, L.; Frydzinska, Z.; Girzalsky, W.; Skoneczna, A.; Erdmann, R.; Skoneczny, M. The peroxisomal targeting signal 3 (PTS3) of the budding yeast acyl-CoA oxidase is a signal patch (2020), Front. Cell Dev. Biol., 8, 198 .
[Okamura 2021] Okamura, M.; Ueno, T.; Tanaka, S.; Murata, Y.; Kobayashi, H.; Miyamoto, A.; Abe, M.; Fukuda, N. Increased expression of acyl-CoA oxidase 2 in the kidney with plasma phytanic acid and altered gut microbiota in spontaneously hypertensive rats (2021), Hypertens. Res., 44, 651-661 .
[Xin 2019] Xin, Z.; Chen, S.; Ge, L.; Li, X.; Sun, X. The involvement of a herbivore-induced acyl-CoA oxidase gene, CsACX1, in the synthesis of jasmonic acid and its expression in flower opening in tea plant (Camellia sinensis) (2019), Plant Physiol. Biochem., 135, 132-140 .
[Shi 2021] Shi, H.; Huang, X.; Chen, X.; Yang, Y.; Wang, Z.; Yang, Y.; Wu, F.; Zhou, J.; Yao, C.; Ma, G.; Du, A. Acyl-CoA oxidase ACOX-1 interacts with a peroxin PEX-5 to play roles in larval development of Haemonchus contortus (2021), PLoS Pathog., 17, e1009767 .